Peptidoglycan biosynthesis in Escherichia coli (strain K12 / MC4100 / BW2952)

Class: Cell wall biogenesis

Member: Phospho-N-acetylmuramoyl-pentapeptide-transferase, gene mraY (BWG_0082), UniProt C4ZRI2, EC 2.7.8.13
  UDP-N-acetyl-alpha-D-muramoyl-L-alanyl-gamma-D-glutamyl-meso-2,6-diaminopimeloyl-D-alanyl-D-alanine + di-trans,octa-cis-undecaprenyl phosphate = di-trans,octa-cis-undecaprenyl diphospho-N-acetyl-alpha-D-muramoyl-L-alanyl-D-glutamyl-meso-2,6-diaminopimeloyl-D-alanyl-D-alanine + UMP [RHEA:28386]
  Cofactors: Mg(2+)
  Location: Cell inner membrane; Multi-pass membrane protein
  Evidence for the pathway: by sequence model
Member: Biosynthetic peptidoglycan transglycosylase, gene mtgA (BWG_2910), UniProt C4ZSU7, EC 2.4.99.28
  [GlcNAc-(1->4)-Mur2Ac(oyl-L-Ala-gamma-D-Glu-L-Lys-D-Ala-D-Ala)](n)-di-trans,octa-cis-undecaprenyl diphosphate + beta-D-GlcNAc-(1->4)-Mur2Ac(oyl-L-Ala-gamma-D-Glu-L-Lys-D-Ala-D-Ala)-di-trans,octa-cis-undecaprenyl diphosphate = [GlcNAc-(1->4)-Mur2Ac(oyl-L-Ala-gamma-D-Glu-L-Lys-D-Ala-D-Ala)](n+1)-di-trans,octa-cis-undecaprenyl diphosphate + di-trans,octa-cis-undecaprenyl diphosphate + H(+) [RHEA:23708]
  Location: Cell inner membrane; Single-pass membrane protein
  Function: Peptidoglycan polymerase that catalyzes glycan chain elongation from lipid-linked precursors.
  Evidence for the pathway: by sequence model
Member: UDP-N-acetylglucosamine 1-carboxyvinyltransferase, gene murA (BWG_2891), UniProt C4ZSS8, EC 2.5.1.7
  phosphoenolpyruvate + UDP-N-acetyl-alpha-D-glucosamine = UDP-N-acetyl-3-O-(1-carboxyvinyl)-alpha-D-glucosamine + phosphate [RHEA:18681]
  Location: Cytoplasm
  Function: Cell wall formation. Adds enolpyruvyl to UDP-N-acetylglucosamine.
  Evidence for the pathway: by sequence model
Member: UDP-N-acetylmuramate--L-alanine ligase, gene murC (BWG_0086), UniProt C4ZRI6, EC 6.3.2.8
  UDP-N-acetyl-alpha-D-muramate + L-alanine + ATP = UDP-N-acetyl-alpha-D-muramoyl-L-alanine + ADP + phosphate + H(+) [RHEA:23372]
  Location: Cytoplasm
  Evidence for the pathway: by sequence model
Member: UDP-N-acetylglucosamine--N-acetylmuramyl-(pentapeptide) pyrophosphoryl-undecaprenol N-acetylglucosamine transferase, gene murG (BWG_0085), UniProt C4ZRI5, EC 2.4.1.227
  di-trans,octa-cis-undecaprenyl diphospho-N-acetyl-alpha-D-muramoyl-L-alanyl-D-glutamyl-meso-2,6-diaminopimeloyl-D-alanyl-D-alanine + UDP-N-acetyl-alpha-D-glucosamine = di-trans,octa-cis-undecaprenyl diphospho-[N-acetyl-alpha-D-glucosaminyl-(1->4)]-N-acetyl-alpha-D-muramoyl-L-alanyl-D-glutamyl-meso-2,6-diaminopimeloyl-D-alanyl-D-alanine + UDP + H(+) [RHEA:31227]
  Location: Cell inner membrane; Peripheral membrane protein; Cytoplasmic side
  Function: Cell wall formation. Catalyzes the transfer of a GlcNAc subunit on undecaprenyl-pyrophosphoryl-MurNAc-pentapeptide (lipid intermediate I) to form undecaprenyl-pyrophosphoryl-MurNAc-(pentapeptide)GlcNAc (lipid intermediate II).
  Evidence for the pathway: by sequence model
Member: Glutamate racemase, gene murI (BWG_3635), UniProt C5A0R6, EC 5.1.1.3
  L-glutamate = D-glutamate [RHEA:12813]
  Function: Provides the (R)-glutamate required for cell wall biosynthesis.
  Evidence for the pathway: by sequence model
